Kinetic measurements of one enzymatic reaction
Glycine max: lactoylglutathione lyase (EC 4.4.1.5).
  forward direction; recombinant; pH 7.5, 30 °C; concentration(Glutathione-phenylglyoxal hemithioacetal) 1.4e-05 to 0.000138 M, concentration(unknown compound) 0.0005625 mg/ml, Km(Glutathione-phenylglyoxal hemithioacetal) 4.932e-05 ± 1.847e-05 M, Vmax 2.438e-08 ± 3.549e-09 katal

Reaction: Glutathione-phenylglyoxal hemithioacetal <-> S-Mandelylglutathione (SABIO-RK)